H2-M3
Organism: Mus musculus

Receptors in cell-cell communication lists:
1. Cd8a (T-cell surface glycoprotein CD8 alpha chain): listed by CellChatDB v2, LIANA mouse consensus, NicheNet v1; MHC-I signalling; cell-cell contact; KEGG: mmu04514; predicted
2. Cd8b1: listed by CellChatDB v2, LIANA mouse consensus; MHC-I signalling; cell-cell contact; KEGG: mmu04514
3. Klrc1: listed by LIANA mouse consensus, NicheNet v1
4. Klrd1 (Natural killer cells antigen CD94): listed by LIANA mouse consensus, NicheNet v1
5. Cd4 (T-cell surface glycoprotein CD4): listed by LIANA mouse consensus